Ighm (MGI:MGI:96448)
Organism: Mus musculus
Type: Gene Ontology causal activity model

Annotated activities:
- Ighm has antigen binding [direct assay: PMID 8418208]
- Ighm has antigen binding; occurs in serum [direct assay: PMID 14988498]
- Ighm acts causally upstream of or within positive regulation of peptidyl-tyrosine phosphorylation [direct assay: PMID 1373499, PMID 7499277]
- Ighm acts causally upstream of or within positive regulation of B cell proliferation [direct assay: PMID 14607964, PMID 8552190, PMID 9254656]
- Ighm acts causally upstream of or within defense response to Gram-negative bacterium [mutant phenotype: PMID 14688352]
- Ighm acts causally upstream of or within regulation of cell morphogenesis [mutant phenotype: PMID 9707605]
- Ighm acts causally upstream of or within positive regulation of B cell activation [direct assay: PMID 11854359, PMID 8566034]
- Ighm acts causally upstream of or within positive regulation of MAPK cascade [direct assay: PMID 8626447, PMID 9254656]
- Ighm acts causally upstream of or within B cell affinity maturation [mutant phenotype: PMID 9707605]
- Ighm acts causally upstream of or within positive regulation of immune response [mutant phenotype: PMID 9707605]
- Ighm acts causally upstream of or within regulation of immunoglobulin production [mutant phenotype: PMID 9707605]
- Ighm acts causally upstream of or within positive regulation of endocytosis [direct assay: PMID 11854359]
- Ighm acts causally upstream of or within B cell receptor signaling pathway (occurs in B cell) [direct assay: PMID 9254656]
- Ighm acts causally upstream of or within B cell receptor signaling pathway [direct assay: PMID 1373499]
- Ighm acts causally upstream of or within antigen processing and presentation [direct assay: PMID 11854359]
- Ighm acts causally upstream of or within early endosome to late endosome transport [direct assay: PMID 11854359]
- Ighm acts causally upstream of or within positive regulation of MAPK cascade (occurs in B cell) [direct assay: PMID 9254656]
- Ighm acts causally upstream of or within humoral immune response mediated by circulating immunoglobulin [direct assay: PMID 8566034]
- Ighm acts causally upstream of or within immunoglobulin mediated immune response [direct assay: PMID 10704460]
- Ighm has protein binding; input Iglc1 [physical interaction: PMID 1373499]
- Ighm has transmembrane signaling receptor activity [direct assay: PMID 1373499]
Other statements:
- Ighm (located in cell surface) [direct assay: PMID 9707605]
- Ighm (located in external side of plasma membrane (part of B cell)) [direct assay: PMID 9254656]
- Ighm (located in external side of plasma membrane (part of B cell; part of bone marrow)) [direct assay: PMID 7477353]
- Ighm (located in external side of plasma membrane (part of B cell; part of peritoneal cavity)) [direct assay: PMID 7477352]
- Ighm (located in external side of plasma membrane (part of B cell; part of spleen)) [direct assay: PMID 7477353]
- Ighm (located in external side of plasma membrane (part of lymph node; part of B cell)) [direct assay: PMID 7477352]
- Ighm (located in external side of plasma membrane (part of peritoneal cavity; part of B cell)) [direct assay: PMID 7477353]
- Ighm (located in external side of plasma membrane (part of spleen; part of B cell)) [direct assay: PMID 15909309]
- Ighm (located in external side of plasma membrane (part of spleen; part of B cell)) [direct assay: PMID 7477352]
- Ighm (located in external side of plasma membrane) [direct assay: PMID 14557413]
- Ighm (located in extracellular region) [direct assay: PMID 9707605]
- Ighm (located in membrane) [direct assay: PMID 9707605]
- Ighm (located in perinuclear region of cytoplasm) [direct assay: PMID 1373499]
- Ighm (part of B cell receptor complex (located in B cell (part of lymph node))) [direct assay: PMID 7477352]
- Ighm (part of B cell receptor complex (located in B cell (part of peritoneal cavity))) [direct assay: PMID 7477352]
- Ighm (part of B cell receptor complex (located in B cell (part of spleen))) [direct assay: PMID 7477352]
- Ighm (part of B cell receptor complex (part of B cell)) [direct assay: PMID 9254656]
- Ighm (part of B cell receptor complex) [direct assay: PMID 1373499]
- Ighm (part of immunoglobulin complex, circulating (part of serum)) [direct assay: PMID 14988498]
- Ighm (part of immunoglobulin complex, circulating) [direct assay: PMID 11057672]